# Cys-tRNA(Pro)/Cys-tRNA(Cys) deacylase
KEGG ortholog K03976
Symbol: ybaK, ebsC
EC: 3.1.1.-

## Functional classification
- KEGG Orthology (KO) > Brite Hierarchies > Protein families: genetic information processing > Transfer RNA biogenesis
- Enzymes > 3. Hydrolases > 3.1  Acting on ester bonds > 3.1.1  Carboxylic-ester hydrolases > 3.1.1.-
- Transfer RNA biogenesis > Prokaryotic type > Aminoacyl-tRNA synthetases (AARSs) > Trans-editing factors

## Genes in model organisms
- Escherichia coli K-12 MG1655: ybaK
- Bacillus subtilis subsp. subtilis 168: yjdI
- Pseudomonas aeruginosa PAO1: PA3580

## Cross-references
- COG: COG2606
- GO: 0043907
